Equation: D-sorbitol 6-phosphate + NAD(+) = beta-D-fructose 6-phosphate + NADH + H(+)
Participants:
- D-sorbitol 6-phosphate [D-glucitol 6-phosphate(2−)]: CHEBI:60084; formula C6H13O9P, charge -2; SMILES O=P([O-])([O-])OC[C@@H](O)[C@@H](O)[C@H](O)[C@@H](O)CO
- NAD(+) [NAD(1−)]: CHEBI:57540; formula C21H26N7O14P2, charge -1; SMILES NC(=O)c1ccc[n+]([C@@H]2O[C@H](COP(=O)([O-])OP(=O)([O-])OC[C@H]3O[C@@H](n4cnc5c(N)ncnc54)[C@H](O)[C@@H]3O)[C@@H](O)[C@H]2O)c1
- beta-D-fructose 6-phosphate [β-D-fructofuranose 6-phosphate(2−)]: CHEBI:57634; formula C6H11O9P, charge -2; SMILES O=P([O-])([O-])OC[C@H]1O[C@](O)(CO)[C@@H](O)[C@@H]1O
- NADH [NADH(2−)]: CHEBI:57945; formula C21H27N7O14P2, charge -2; SMILES NC(=O)C1=CN([C@@H]2O[C@H](COP(=O)([O-])OP(=O)([O-])OC[C@H]3O[C@@H](n4cnc5c(N)ncnc54)[C@H](O)[C@@H]3O)[C@@H](O)[C@H]2O)C=CC1
- H(+) [hydron]: CHEBI:15378; formula H, charge 1; SMILES [H+]
Reaction SMILES (left to right): O=P([O-])([O-])OC[C@@H](O)[C@@H](O)[C@H](O)[C@@H](O)CO.NC(=O)C1=CC=C[N+]([C@@H]2O[C@H](COP(=O)([O-])OP(=O)([O-])OC[C@H]3O[C@@H](N4C=NC5=C4N=CN=C5N)[C@H](O)[C@@H]3O)[C@@H](O)[C@H]2O)=C1>>O=P([O-])([O-])OC[C@H]1O[C@](O)(CO)[C@@H](O)[C@@H]1O.NC(=O)C1=CN([C@@H]2O[C@H](COP(=O)([O-])OP(=O)([O-])OC[C@H]3O[C@@H](N4C=NC5=C4N=CN=C5N)[C@H](O)[C@@H]3O)[C@@H](O)[C@H]2O)C=CC1.[H+]
Status: approved, chemically balanced.

Enzymes curated in Swiss-Prot (2 proteins, 2 organisms):
- Escherichia coli (strain K12): srlD (P05707; experimental; PMID:6384188)
- Klebsiella pneumoniae: sorD (P37079)

Literature: PMID:16791965, PMID:4318899, PMID:14465816, PMID:1408350, PMID:6384188

Enzyme classification: EC 1.1.1.140, sorbitol-6-phosphate 2-dehydrogenase
Gene Ontology function: GO:0009010 sorbitol-6-phosphate 2-dehydrogenase activity
Cross-references: KEGG R05607; KEGG R07133; EcoCyc SORB6PDEHYDROG-RXN; MetaCyc SORB6PDEHYDROG-RXN
Rhea entry RHEA:19837.
